MNXR95946: Arginineornithine antiporter

Reaction: L-arginine [side 1] + L-ornithine [side 2] = L-arginine [side 2] + L-ornithine [side 1]
Mass and charge balanced. Transport between compartments.
Compounds:
- L-arginine (MNXM739527; chebi:32682), C6H15N4O2, charge 1, SMILES NC(=[NH2+])NCCC[C@H]([NH3+])C(=O)[O-]
- L-ornithine (MNXM741175; chebi:46911), C5H13N2O2, charge 1, SMILES [NH3+]CCC[C@H]([NH3+])C(=O)[O-]

The same reaction in each source database:
- BiGG ARGORNt3 (Arginineornithine antiporter): L-Arginine [cytosol] + L Ornithine C5H13N2O2 [extracellular] = L-Arginine [extracellular] + L Ornithine C5H13N2O2 [cytosol]
- BiGG ARGORNt7 (Arginine/ornithine antiporter): L-Arginine [cytosol] + Ornithine [extracellular] = Ornithine [cytosol] + L-Arginine [extracellular]
- BiGG ARGORNt7pp (Arginine/ornithine antiporter (periplasm)): L-Arginine [cytosol] + Ornithine [periplasm] = Ornithine [cytosol] + L-Arginine [periplasm]
- BiGG ORNtm (Mitochondrial basic amino acid transporter, orn for arg-L): L-Arginine [cytosol] + Ornithine [mitochondrion] = Ornithine [cytosol] + L-Arginine [mitochondrion]
- Rhea 34991: L-ornithine(in) + L-arginine(out) = L-ornithine(out) + L-arginine(in)
- SABIO-RK 14787#2 (14787): L-Arginine [outside] + L-Ornithine [inside] <=> L-Arginine [inside] + L-Ornithine [outside]
- ModelSEED rxn08153 (arginine/ornithine antiporter (periplasm); ARGORNt7pp; Arginine/ornithine antiporter; arginine/ornithine antiporter; arginine/ornitine antiporter): L-Arginine [outside] + Ornithine [inside] = L-Arginine [inside] + Ornithine [outside]
- ModelSEED rxn10131 (arginine/ornithine antiporter; ARGORNt7; Arginine/ornithine antiporter; arginine/ornitine antiporter): L-Arginine [outside] + Ornithine [inside] = L-Arginine [inside] + Ornithine [outside]
- ModelSEED rxn30456 (Arginine/ornithine antiporter; ARGORNt3; arginine/ornithine antiporter; arginine/ornitine antiporter): L-Arginine [outside] + Ornithine [inside] = L-Arginine [inside] + Ornithine [outside]
- VMH r1667: Ornithine [cytosol] + L-arginine [extracellular] => L-arginine [cytosol] + Ornithine [extracellular]
- VMH r1667pp: Ornithine [cytosol] + L-arginine [periplasm] => L-arginine [cytosol] + Ornithine [periplasm]
